MNXR143202: Tetra-acyl LPS biosynthesis

Reaction: 2 UDP (MNXM1102128) + LPS with tetraacyl lipidA (MNXM147501) + 4 ADP (MNXM40333) = UDP-N-acetyl-alpha-D-glucosamine (MNXM1104529) + ADP-D-glycero-beta-D-manno-heptose (MNXM1107947) + 3 ADP-L-glycero-beta-D-manno-heptose (MNXM1108522) + UDP-alpha-D-glucose (MNXM1364019) + KO-KDO-LIPID A (MNXM147493)
Not balanced or not checked.

The same reaction in each source database:
- BiGG LPS_YPtetra (Tetra-acyl LPS biosynthesis): 4 ADP C10H12N5O10P2 + 6 H+ + 2 UDP C9H11N2O12P2 + LPS with tetraacyl lipidA = ADP-D-glycero-D-manno-heptose + 3 ADP-L-glycero-D-manno-heptose + UDP-N-acetyl-D-glucosamine + UDPglucose + KO-KDO-LIPID A
